MNXR148948: enoyl-[acyl-carrier-protein] reductase (NADPH, Re-specific)

Reaction: NADP(+) + Dodecanoyl-[acyl-carrier protein] = trans-Dodec-2-enoyl-[acp] + NADPH
Not balanced or not checked.
Compounds:
- NADP(+) (MNXM5; chebi:58349), C21H25N7O17P3, charge -3, SMILES NC(=O)C1=CC=C[N+]([C@@H]2O[C@H](COP(=O)([O-])OP(=O)([O-])OC[C@H]3O[C@@H](N4C=NC5=C4N=CN=C5N)[C@H](OP(=O)([O-])[O-])[C@@H]3O)[C@@H](O)[C@H]2O)=C1
- Dodecanoyl-[acyl-carrier protein] (MNXM726234; keggC:C05223), C12H23OS*, charge 0, SMILES [*]SC(=O)CCCCCCCCCCC
- trans-Dodec-2-enoyl-[acp] (MNXM728710; sabiorkM:8118), C12H21OS*, charge 0, SMILES [*]SC(=O)C=CCCCCCCCCC
- NADPH (MNXM738702; chebi:57783), C21H26N7O17P3, charge -4, SMILES NC(=O)C1=CN([C@@H]2O[C@H](COP(=O)([O-])OP(=O)([O-])OC[C@H]3O[C@@H](N4C=NC5=C4N=CN=C5N)[C@H](OP(=O)([O-])[O-])[C@@H]3O)[C@@H](O)[C@H]2O)C=CC1
EC numbers: 1.3.1.39 (enoyl-[acyl-carrier-protein] reductase (NADPH, Re-specific))

The same reaction in each source database:
- SABIO-RK 4381: NADP+ + Dodecanoyl-[acyl-carrier protein] = H+ + NADPH + trans-Dodec-2-enoyl-[acp]
